Chlorpyrifos
Chilo suppressalis, Comparative Toxicogenomics Database, MeSH D004390

Chlorpyrifos results in increased expression of mRNA:
- SOD2 (PMID 29939281)
